EC 3.1.1.53: sialate O-acetylesterase (BRENDA) (part 1 of 3)

Schauer, R.; Reuter, G.; Stoll, S. Sialate O-acetylesterases: key enzymes in sialic acid catabolism (1988), Biochimie, 70, 1511-1519.
Organisms: Bos taurus, Equus caballus, influenza C virus
Natural substrates and products: O-acetylated sialic acids [Bos taurus, Equus caballus, influenza C virus]
Substrates and products: 2-deoxy-2,3-didehydro-N-acetyl-9-O-acetylneuraminate + H2O -> ? (55% of the activity compared to N-acetyl-9-O-acetylneuraminate) [Bos taurus]; 2-deoxy-2,3-didehydro-N-acetyl-9-O-acetylneuraminate + H2O -> ? (37% of the activity compared to N-acetyl-9-O-acetylneuraminate) [influenza C virus]; 4-methylumbelliferyl acetate + H2O -> 4-methylumbelliferone + acetate (130% of the activity compared to N-acetyl-9-O-acetylneuraminate) [Bos taurus]; 4-methylumbelliferyl acetate + H2O -> 4-methylumbelliferone + acetate (220% of the activity compared to N-acetyl-9-O-acetylneuraminate) [influenza C virus]; 4-methylumbelliferyl butyrate + H2O -> 4-methylumbelliferone + butyrate (14% of the activity compared to N-acetyl-9-O-acetylneuraminate) [influenza C virus]; 4-nitrophenyl acetate + H2O -> 4-nitrophenol + acetate (3500% of the activity compared to N-acetyl-9-O-acetylneuraminate) [influenza C virus]; 4-nitrophenyl acetate + H2O -> 4-nitrophenol + acetate (680% of the activity compared to N-acetyl-9-O-acetylneuraminate) [Bos taurus]; acetyl-CoA + H2O -> CoA + acetate (2% of the activity compared to N-acetyl-9-O-acetylneuraminate) [Bos taurus]; alpha-naphthyl acetate + H2O -> 1-naphthol + acetate (2200% of the activity compared to N-acetyl-9-O-acetylneuraminate) [influenza C virus]; alpha-naphthyl acetate + H2O -> 1-naphthol + acetate (643% of the activity compared to N-acetyl-9-O-acetylneuraminate) [Bos taurus]; bovine submandibular gland mucin + H2O -> ? (30% of the activity compared to N-acetyl-9-O-acetylneuraminate) [influenza C virus]; no hydrolysis with N-acetyl-4-O-lactoylneuraminate, N-acetyl-9-O-acetylneuraminate methyl ester [Bos taurus, influenza C virus]; no hydrolysis with acetyl-coenzyme A, acetylthiocholine iodide [influenza C virus]; no hydrolysis with N-glycoloyl-9-O-lactoylneuraminate, bovine submandibular gland mucin, rat serum glycoprotein, rat erythrocytes [Bos taurus]; no hydrolysis with N-acetyl-7-O-acetylneuraminate, horse alpha1-acid glycoprotein, N-acetylneuraminate methyl ester [Bos taurus, Equus caballus, influenza C virus]; N-acetyl-4-O-acetylneuraminate + H2O -> N-acetylneuraminate + acetate (60% of the activity compared to N-acetyl-9-O-acetylneuraminate) [Bos taurus]; N-acetyl-4-O-acetylneuraminate + H2O -> N-acetylneuraminate + acetate (3% of the activity compared to N-acetyl-9-O-acetylneuraminate) [influenza C virus]; N-acetyl-4-O-acetylneuraminate + H2O -> N-acetylneuraminate + acetate (no hydrolysis at pI 4.8, same rate of hydrolysis at pI 5.7 compared to N-acetyl-9-O-acetylneuraminate) [Equus caballus]; N-acetyl-9-O-acetylneuraminate + H2O -> N-acetylneuraminate + acetate [Bos taurus, influenza C virus]; N-acetyl-9-O-acetylneuraminate + H2O -> N-acetylneuraminate + acetate (at pI 4.8 and pI 5.7) [Equus caballus]; N-acetyl-9-O-acetylneuraminate beta-methylglycoside + H2O -> N-acetylneuraminate beta-methylglycoside + acetate (70% of the activity compared to N-acetyl-9-O-acetylneuraminate) [influenza C virus]; N-acetyl-9-O-acetylneuraminate lactose + H2O -> N-acetylneuraminate lactose + acetate (96% of the activity compared to N-acetyl-9-O-acetylneuraminate) [influenza C virus]; N-acetyl-9-O-acetylneuraminate lactose + H2O -> N-acetylneuraminate lactose + acetate (same rate of hydrolysis compared to N-acetyl-9-O-acetylneuraminate) [Bos taurus]; N-acetyl-9-O-lactoylneuraminic acid + H2O -> 9-O-lactoylneuraminic acid + acetate [Bos taurus, influenza C virus]; rat serum glycoprotein + H2O -> ? (90% of the activity compared to N-acetyl-9-O-acetylneuraminate) [influenza C virus]; thiophenyl acetate + H2O -> thiophenol + acetate (12% of the activity compared to N-acetyl-9-O-acetylneuraminate) [influenza C virus]; thiophenyl acetate + H2O -> thiophenol + acetate (305% of the activity compared to N-acetyl-9-O-acetylneuraminate) [Bos taurus]
Inhibitors (-): Cu2+ [Equus caballus, influenza C virus]; Diethyl-4-nitrophenylphosphate (50% inhibition at 0.0024 mM) [Bos taurus]; Diethyl-4-nitrophenylphosphate [Equus caballus]; Diethyl-4-nitrophenylphosphate (50% inhibition at 0.24 mM) [influenza C virus]; diisopropyl fluorophosphate (50% inhibition at 0.35 mM) [Bos taurus]; diisopropyl fluorophosphate [Equus caballus]; diisopropyl fluorophosphate (50% inhibition at 0.01 mM) [influenza C virus]; Hg2+ (50% inhibition at 0.0035 mM) [Bos taurus]; Hg2+ [Equus caballus, influenza C virus]; N-acetyl-9-O-acetylneuraminate (substrate inhibition above 2 mM) [influenza C virus]; physostigmine (25% inhibition at 10 mM) [Bos taurus, influenza C virus]; Zn2+ [Equus caballus]
KM: 0.13 mM for 4-yethylumbelliferyl acetate [influenza C virus]; 0.17 mM for 4-yethylumbelliferyl acetate [Bos taurus]; 0.8 mM for N-acetyl-9-O-acetylneuraminic acid [influenza C virus]; 0.9 mM for N-acetyl-9-O-lactoylneuraminic acid [influenza C virus]; 1.1 mM for N-acetyl-9-O-acetylneuraminic acid [Equus caballus]; 18 mM for N-acetyl-9-O-acetylneuraminic acid [Bos taurus]; 24 mM for N-acetyl-9-O-lactoylneuraminic acid [Bos taurus]
Source tissue: brain [Bos taurus]; liver [Equus caballus]
Subunits: dimer (1 * 30000 + 1 * 65000, SDS-PAGE) [influenza C virus]; monomer (1* 56500, gel filtration and SDS-PAGE) [Bos taurus]
Molecular weight: 30000 Da (1 * 30000 + 1 * 65000, SDS-PAGE) [influenza C virus]; 56500 Da (gel filtration) [Equus caballus]; 56500 Da (gel filtration and SDS-PAGE) [Bos taurus]; 65000 Da (1 * 30000 + 1 * 65000, SDS-PAGE) [influenza C virus]; 88000 Da (gel fitration) [influenza C virus]
pH optimum: 7.4 [Bos taurus]; 7.8 [influenza C virus]; 8.5 [Equus caballus]
Purification: 180fold enrichment [influenza C virus]; 2600fold enrichment [Bos taurus]; 850fold enrichment [Equus caballus]

Corfield, A.P.; Williams, J.K.; Clamp, J.R.; Wagner, S.A.; Mountford, R.A. Degradation by bacterial enzymes of colonic mucus from normal subjects and patients with inflammatory bowel disease: the role of sialic acid metabolism and the detection of a novel O-acetylsialic acid esterase (1988), Clin. Sci., 74, 71-78.
Organisms: Homo sapiens
Substrates and products: bovine submandibular gland mucin + H2O -> ? (no hydrolysis); N-acetyl-9-O-acetylneuraminate + H2O -> N-acetylneuraminate + acetate
Source tissue: feces
Temperature optimum: 37 °C (assay at)
Names used: O-acetylsialic acid esterase

Schauer, R.; Reuter, G.; Stoll, S.; Posadas del Rio, F.; Herrler, G.; Klenk, H.D. Isolation and characterization of sialate 9(4)-O-acetylesterase from influenza C virus (1988), Biol. Chem. Hoppe-Seyler, 369, 1121-1130.
Organisms: influenza C virus, influenza C virus Johannesburg/1/66
Natural substrates and products: N-acetyl-O-acetylneuraminate + H2O -> ? [influenza C virus]
Substrates and products: 2-deoxy-2,3-didehydro-N-acetyl-9-O-acetylneuraminate + H2O -> ? (37% of the activity compared to N-acetyl-9-O-acetylneuraminate) [influenza C virus]; 4-methylumbelliferyl acetate + H2O -> 4-methylumbelliferone + acetate [influenza C virus, influenza C virus Johannesburg/1/66]; 4-methylumbelliferyl butyrate + H2O -> 4-methylumbelliferone + butyrate (14% of the activity compared to N-acetyl-9-O-acetylneuraminate) [influenza C virus]; 4-nitrophenyl acetate + H2O -> 4-nitrophenol + acetate (3500% of the activity compared to N-acetyl-9-O-acetylneuraminate) [influenza C virus, influenza C virus Johannesburg/1/66]; alpha-naphthyl acetate + H2O -> 1-naphthol + acetate (2200% of the activity compared to N-acetyl-9-O-acetylneuraminate) [influenza C virus]; bovine submandibular gland mucin + H2O -> ? (30% of the activity compared to N-acetyl-9-O-acetylneuraminate) [influenza C virus]; N-acetyl-4-O-acetylneuraminate + H2O -> N-acetylneuraminate + acetate (3% of the activity compared to N-acetyl-9-O-acetylneuraminate) [influenza C virus, influenza C virus Johannesburg/1/66]; N-acetyl-9-O-acetylneuraminate + H2O -> N-acetylneuraminate + acetate [influenza C virus, influenza C virus Johannesburg/1/66]; N-acetyl-9-O-acetylneuraminate beta-methylglycoside + H2O -> N-acetylneuraminate beta-methylglycoside + acetate (70% of the activity compared to N-acetyl-9-O-acetylneuraminate) [influenza C virus]; N-acetyl-9-O-acetylneuraminate lactose + H2O -> N-acetylneuraminate lactose + acetate (96% of the activity compared to N-acetyl-9-O-acetylneuraminate) [influenza C virus, influenza C virus Johannesburg/1/66]; N-acetyl-9-O-lactoylneuraminic acid + H2O -> 9-O-lactoylneuraminic acid + acetate [influenza C virus]; rat serum glycoprotein + H2O -> ? (90% of the activity compared to N-acetyl-9-O-acetylneuraminate) [influenza C virus]
Inhibitors (-): Diethyl-4-nitrophenylphosphate (50% inhibition at 0.24 mM) [influenza C virus]; diisopropyl fluorophosphate (50% inhibition at 0.01 mM) [influenza C virus]; physostigmine (25% inhibition at 10 mM) [influenza C virus]
KM: 0.13 mM for 4-yethylumbelliferyl acetate [influenza C virus]; 0.8 mM for N-acetyl-9-O-acetylneuraminic acid [influenza C virus]; 0.9 mM for N-acetyl-9-O-lactoylneuraminic acid [influenza C virus]
Subunits: dimer (1 * 57000 + 1* 24000, SDS-PAGE) [influenza C virus]
Molecular weight: 57000 Da (1 * 57000 + 1* 24000, SDS-PAGE) [influenza C virus]; 80000 Da (SDS PAGE under non-reducing conditions) [influenza C virus]
pH optimum: 7.8 [influenza C virus]
Thermal stability: 96 °C (in the presence of bovine serum albumin, loss of activity within 1 min) [influenza C virus]
Storage: -80°C, in lyophilized form, no loss of activity [influenza C virus]; 37°C, in the presence of bovine serum albumin, decrease of 50% of the activity within 2 h [influenza C virus]; 4°C, Tris-HCl, pH7.8, 2 mM mercaptoethanol, 90% loss of activity after 1 day, addition of 15 mM bovine serum albumin prevents loss during 7 days [influenza C virus]
Purification: 180fold enrichment [influenza C virus]
Names used: 9(4)-O-acetylesterase [influenza C virus]

Schauer, R. Sialic acids: metabolism of O-acetyl groups (1987), Methods Enzymol., 138, 611-626.
Organisms: Bos taurus
Substrates and products: N-acetyl-9-O-acetylneuraminate + H2O -> N-acetylneuraminate + acetate

Fitz, W.; Rosenthal, P.B.; Wong, C.H. Synthesis and inhibitory properties of a thiomethylmercuric sialic acid with application to the X-ray structure determination of 9-O-acetylsialic acid esterase from influenza C virus (1996), Bioorg. Med. Chem., 4, 1349-1353.
Organisms: influenza C virus, influenza C virus Johannesburg/1/66
Substrates and products: N-acetyl-9-O-acetylneuraminate + H2O -> N-acetylneuraminate + acetate [influenza C virus, influenza C virus Johannesburg/1/66]
Inhibitors (-): 2-alpha-thiomethylmercuryl 9-acetamido-9-deoxy sialoside (competitive inhibition, Ki: 4.2 mM; the inhibitor is used to prepare heavy atom derivatives of the crystals) [influenza C virus]
Ki: 4.2 mM for 2-alpha-thiomethylmercuryl 9-acetamido-9-deoxy sialoside [influenza C virus]
Crystal structure: the inhibitor 2-alpha-thiomethylmercuryl 9-acetamido-9-deoxy sialoside is used to prepare heavy atom derivatives of the crystals [influenza C virus]
Names used: 9-O-acetylsialic acid esterase [influenza C virus]

Rimmer, G.; Reuter, G.; Schauer, R. Use of influenza C virus for detection of 9-O-acetylated sialic acids on immobilized glycoconjugates by esterase activity (1992), Eur. J. Biochem., 204, 209-215.
Organisms: influenza C virus
Substrates and products: N-acetyl-9-O-acetylneuraminate + H2O -> N-acetylneuraminate + acetate
Application: analysis (detection of 9-O-acetylated sialic acids on sialoglycoconjugates immobilized on microtiter plates, nitrocellulose or separated on thin-layer chromatograms. The assay takes advantage of two different biological properties of influenza C virus, its high affinity-binding to 9-O-acetylated sialic acids and its sialate 9-O-acteylesterase that is used for detection of bound virus)
Names used: sialate 9-O-acetylesterase

Takematsu, H.; Diaz, S.; Stoddart, A.; Zhang, Y.; Varki, A. Lysosomal and cytosolic sialic acid 9-O-acetylesterase activities can be encoded by one gene via differential usage of a signal peptide-encoding exon at the N terminus (1999), J. Biol. Chem., 274, 25623-25631.
Organisms: Mus musculus
Protein: Siae (P70665)
Substrates and products: N-acetyl-9-O-acetylneuraminate + H2O -> N-acetylneuraminate + acetate
Localisation: endosome; lysosome; the cytosolic and lysomomal form of the enzyme are found in very different subcellular compartments, but they are encoded by a single gene by different usage of a signal peptide-encoding exon at the N terminus
Source tissue: brain (restricted distribution, strongest expression of the lysosomal enzyme); liver (restricted distribution, strongest expression of the lysosomal enzyme); ovary (restricted distribution, strongest expression of the lysosomal enzyme)
Names used: cytosolic sialic acid 9-O-acetylesterase; lysosomal sialic acid 9-O-acetylesterase

Guimaraes, M.J.; Bazan, J.F.; Castagnola, J.; Diaz, S.; Copeland, N.G.; Gilbert, D.J.; Jenkins, N.A.; Varki, A.; Zlotnik, A. Molecular cloning and characterization of lysosomal sialic acid O-acetylesterase (1996), J. Biol. Chem., 271, 13697-13705.
Organisms: Mus musculus, Rattus norvegicus
Protein: Siae (P70665) [Mus musculus]
Substrates and products: N-acetyl-9-O-acetylneuraminate + H2O -> N-acetylneuraminate + acetate [Rattus norvegicus, Mus musculus]
Inhibitors (-): Diethyl-4-nitrophenylphosphate [Mus musculus, Rattus norvegicus]; diisopropyl fluorophosphate [Mus musculus, Rattus norvegicus]
Source tissue: FDCP-Mix cl.A4 cell (hepatoietic cell line) [Mus musculus]; liver [Rattus norvegicus, Mus musculus]
Post-translational modification: side-chain modification [Rattus norvegicus]; side-chain modification (glycoprotein, Lse) [Mus musculus]
Subunits: x * 75000, nonreducing SDS-PAGE [Mus musculus]
Molecular weight: 75000 Da (x * 75000, nonreducing SDS-PAGE) [Mus musculus]; 250000 Da (nonreducing PAGE, equal MW for both the larger and smaller Lse subunit, expressed in COS-7 cells) [Mus musculus]
Cloning: expressed in COS-7 cells, both the larger and smaller Lse subunit [Mus musculus]
Names used: Lse [Rattus norvegicus, Mus musculus]; lysosomal sialic acid O-acetylesterase [Rattus norvegicus, Mus musculus]

Butor, C.; Higa, H.H.; Varki, A. Structural, immunological, and biosynthetic studies of a sialic acid-specific O-acetylesterase from rat liver (1993), J. Biol. Chem., 268, 10207-10213.
Organisms: Rattus norvegicus
Substrates and products: LSE can act only on O-acetyl-esters at the 9-position of sialic acids; N-acetyl-9-O-acetylneuraminate + H2O -> N-acetylneuraminate + acetate
Localisation: cytosol (CSE)
Source tissue: liver
Post-translational modification: side-chain modification (glycoprotein, linked with N-oligosaccharides, LSE, cleaved by endo-beta-N-acetylglycosaminidase H and peptide:N-glycosidase F)
Subunits: x * 65000, linked to a N-oligosaccharides; x * 52000, glycoprotein, after treatment with endo-beta-N-acetylglycosaminidase H and peptide:N-glycosidase F; dimer (1 * 38000 + 1 * 28000, SDS-PAGE)
Molecular weight: 28000 Da (1 * 38000 + 1 * 28000, SDS-PAGE); 38000 Da (1 * 38000 + 1 * 28000, SDS-PAGE); 52000 Da (x * 52000, glycoprotein, after treatment with endo-beta-N-acetylglycosaminidase H and peptide:N-glycosidase F); 65000 Da (x * 65000, linked to a N-oligosaccharides)
Purification: copurified with a 66000 Da esterase
Names used: CSE; cytosolic sialate:O-acetylesterase; intralumenal sialate: 9-O-acetylesterase; Lse

Higa, H.H.; Manzi, A.; Varki, A. O-Acetylation and de-O-acetylation of sialic acids. Purification, characterization, and properties of a glycosylated rat liver esterase specific for 9-O-acetylated sialic acids (1989), J. Biol. Chem., 264, 19435-19442.
Organisms: Rattus norvegicus
Natural substrates and products: O-acetyl esters; specific for sialic acids and selectively cleaves acetyl groups at the 9-position. it deacetylates di-O-acetyl- and tri-O-acetyl-N-acetylneuraminic acids by first cleaving the O-acetyl ester at the 9-position. The 7- and 8-acetylesters then undergo spontaneous migration to the 9-position, where they can be cleaved
Substrates and products: 3'-O-acetylthymidine + H2O -> thymidine + acetate (8% of the activity compared to N-acetyl-9-O-acetylneuraminate); 4-methylumbelliferyl butyrate + H2O -> 4-methylumbelliferone + butyrate (less than 5% of the activity compared to 4-methylumbelliferyl acetate at pH 5.5); 4-nitrophenyl acetate + H2O -> 4-nitrophenol + acetate (72% of the activity compared to 4-methylumbelliferyl acetate at pH 5.5); alpha-naphthyl acetate + H2O -> 1-naphthol + acetate (65% of the activity compared to 4-methylumbelliferyl acetate at pH 5.5); strict substrate specificity for O-acetylated acids and a broad specificity for small synthetic esters, little or no activity against natural acetylated compounds other than sialic acids; N-acetyl-9-O-acetylneuraminate + H2O -> N-acetylneuraminate + acetate; O-acetylserine + H2O -> serine + acetate (less than 5% of the activity compared to N-acetyl-9-O-acetylneuraminate); triacetin + H2O -> ? (26% of the activity compared to N-acetyl-9-O-acetylneuraminate)
Metals and ions: no divalent cation requirement
Inhibitors (-): 2,3-Butanedione (irreversibly inactivated); 9-acetamido-N-acetyl-O-acetylneuraminate (no effect up to 5 mM); bis-p-nitrophenyl phosphate (little effect on the activity); CHAPS (lowers the activity by 40%); deoxycholate (75-80% loss of activity at 2% concentration); Diethyl-4-nitrophenylphosphate (irreversibly inactivated); diisopropyl fluorophosphate (irreversibly inactivated); F- (little effect on the activity); Hg2+ (little effect on the activity); not affected by detergents, i.e. Triton X-100, Triton CF-54, saponin; not affected by EDTA; p-chloromercuribenzoate (little effect on the activity); Phenylglyoxal (irreversibly inactivated)
KM: 8.8 mM for N-acetyl-9-O-acetylneuraminic acid
Localisation: microsome
Source tissue: brain (almost exclusively the nonglycosylated form of the enzyme); colonic mucosa (high levels of activity of both forms of the enzyme, nonglycosylated and glycosylated); heart (almost exclusively the nonglycosylated form of the enzyme); kidney (high levels of activity of both forms, nonglycosylated and glycosylated); liver (acetone powder, equal amounts of the glycosylated and nonglycosylated form of the enzyme); skeletal muscle (only the glycosylated form of the enzyme); testis (high levels of activity of both forms, nonglycosylated and glycosylated)
Post-translational modification: side-chain modification (contains N-linked oligosaccarides, after treatment with peptide N-glycosidase decrease of 10000 Da in the apparent molecular weight, endoglycosidase H causes a much smaller shift); side-chain modification (glycoprotein, linked with N-oligosaccharides, LSE, cleaved by endo-beta-N-acetylglycosaminidase H and peptide:N-glycosidase F)
Subunits: dimer (1 * 36400 + 1* 30300, SDS-PAGE)
Molecular weight: 36400 Da (1 * 36400 + 1* 30300, SDS-PAGE); 62800 Da (gel filtration)
pH optimum: 6-7.5
pH range: 5-8 (pH 5: 16% of the activity, pH 8: 80% of the activity)
Thermal stability: 37 °C (40% activity is lost in 20 h)
Stability: lyophilization and reconstitution results in loss of 30% of activity; single cycle of freeze-thaw results in little loss of activity, repeated freeze-thaw results in gradual loss of activity
Storage: 4°C, concentrated purified enzyme, stable for at least 1 month
Purification: 3000fold
Names used: sialic acid O-acetylesterase

Hayes, B.K.; Varki, A. O-Acetylation and de-O-acetylation of sialic acids. Sialic acid esterases of diverse evolutionary origins have serine active sites and essential arginine residues. (1989), J. Biol. Chem., 264, 19443-19448.
Organisms: Asterias rubens, Dicentrarchus labrax, Homo sapiens, influenza C virus, no activity in Dictyostelium discoideum, no activity in Glycine max, no activity in Nicotiana tabacum, Rattus norvegicus, no activity in Hirudo medicinalis, no activity in Spodoptera frugiperda
Protein: starfish [Asterias rubens]; sea bass [Dicentrarchus labrax]; medicinal leech [no activity in Hirudo medicinalis]; fall armyworm, Sf-9 cells [no activity in Spodoptera frugiperda]
Substrates and products: N-acetyl-9-O-acetylneuraminate + H2O -> N-acetylneuraminate + acetate [Homo sapiens, Rattus norvegicus, Dicentrarchus labrax, influenza C virus, Asterias rubens]
Inhibitors (-): 2,3-Butanedione (inhibited by this arginine-modifying reagents, an essential arginine residue in the active site is important for substrate recognition) [Asterias rubens, Dicentrarchus labrax, Homo sapiens, influenza C virus, Rattus norvegicus]; diisopropyl fluorophosphate [Asterias rubens, Dicentrarchus labrax, Homo sapiens, influenza C virus, Rattus norvegicus]; Phenylglyoxal (inhibited by this arginine-modifying reagents, an essential arginine residue in the active site is important for substrate recognition) [Asterias rubens, Dicentrarchus labrax, Homo sapiens, influenza C virus, Rattus norvegicus]
Source tissue: brain [Rattus norvegicus, Dicentrarchus labrax]; erythrocyte [Homo sapiens]; gonad [Asterias rubens]; liver [Rattus norvegicus]
Post-translational modification: side-chain modification (glycoprotein, partly resistant to endo-beta-N-acetylglycosaminidase H, but sensitive to peptide N-glycosidase) [Rattus norvegicus]

Higa, H.H.; Manzi, A.; Diaz, S.; Varki, A. Sialate 9-O-acetylesterase from rat liver (1989), Methods Enzymol., 179, 409-415.
Organisms: Rattus norvegicus
Substrates and products: 4-nitrophenyl acetate + H2O -> 4-nitrophenol + acetate; alpha-naphthyl acetate + H2O -> 1-naphthol + acetate; N-acetyl-9-O-acetylneuraminate + H2O -> N-acetylneuraminate + acetate
Inhibitors (-): 9-acetamido-N-acetyl-O-acetylneuraminate (little effect at 5 mM); bis-p-nitrophenyl phosphate (little effect on the activity); CHAPS (lowers the activity by 40%); deoxycholate (75-80% loss of activity at 2% concentration); Diethyl-4-nitrophenylphosphate (irreversibly inactivated); diisopropyl fluorophosphate (irreversibly inactivated); Hg2+ (little effect on the activity); not affected by detergents, i.e. Triton X-100, Triton CF-54, saponin; p-chloromercuribenzoate (little effect on the activity)
Specific activity: 0.84 µmol/min/mg (4-methylumbelliferyl acetate as substrate); 11.6 µmol/min/mg (alpha-naphthyl acetate as substrate); 12.8 µmol/min/mg (4-nitrophenyl acetate as substrate)
Localisation: Golgi vesicle
Source tissue: liver (acetone powder of the glycosylated form of the enzyme)
Subunits: dimer (1 * 30000 + 1 * 36000)
Molecular weight: 30000 Da (1 * 30000 + 1 * 36000); 36000 Da (1 * 30000 + 1 * 36000); 61000 Da
Thermal stability: 37 °C (40% activity is lost in 20 h)
Stability: activity becomes unstable on excessive dilution; lyophilization and reconstitution results in loss of 30% of activity; single cycle of freeze-thaw results in little loss of activity, repeated freeze-thaw results in gradual loss of activity
Storage: 4°C, concentrated purified enzyme, stable for at least 1 month
Names used: sialate 9-O-acetylesterase

Garcia-Sastre, A.; Villar, E.; Manuguerra, J.C.; Hannoun, C.; Cabezas, J.A. Activity of influenza C virus O-acetylesterase with O-acetyl-containing compounds (1991), Biochem. J., 273, 435-441.
Organisms: influenza C virus, influenza C virus Johannesburg/1/66
Substrates and products: N-acetyl-9-O-acetylneuraminate + H2O -> N-acetylneuraminate + acetate [influenza C virus, influenza C virus Johannesburg/1/66]
pH optimum: 7.6 [influenza C virus]
pH range: 7-8.5 (using 4-nitrophenyl acetate as substrate) [influenza C virus]

Corfield, A.P.; Wagner, S.A.; O'Donnell, L.J.D.; Durdey, P.; Mountford, R.A.; Clamp, J.R. The roles of enteric bacterial sialidase, sialate O-acetylesterase and glycosulfatase in the degradation of human colonic mucin (1993), Glycoconj. J., 10, 72-81.
Organisms: Homo sapiens
Natural substrates and products: O-acetyl esters
Substrates and products: N-acetyl-9-O-acetylneuraminate + H2O -> N-acetylneuraminate + acetate
Inhibitors (-): PMSF (45% inhibition at 1 mM)
Specific activity: 0.15 µmol/min/mg
Source tissue: feces
pH optimum: 7.8

Corfield, A.P.; Wagner, S.A.; Clamp, J.R.; Kriaris, M.S.; Hoskins, L.C. Mucin degradation in the human colon: Production of sialidase, sialate O-acetylesterase, N-acetylneuraminate lyase, arylesterase, and glycosulfatase activities by strains of fecal bacteria (1992), Infect. Immun., 60, 3971-3978.
Organisms: Bacteroides sp., Bifidobacterium bifidum, Bifidobacterium longum, Bifidobacterium longum subsp. infantis, Enterococcus faecalis, Escherichia coli, [Ruminococcus] gnavus, [Ruminococcus] torques, [Ruminococcus] torques VIII-239, [Ruminococcus] torques IX-70
Protein: VIII-271C, VIII-271G, VIII-271E, VIII-271F, isolated from human faeces [Bacteroides sp.]; VIII-210, isolated from human faeces [Bifidobacterium bifidum]; X-95, isolated from human faeces [Bifidobacterium longum]; VII-240, isolated from human faeces [Bifidobacterium longum subsp. infantis]; X-18B, isolated from human faeces [Enterococcus faecalis]; 17A, 17B, 17C, 17D, V-64C, O86, isolated from human faeces [Escherichia coli]; VI-268, isolated from human faeces [[Ruminococcus] gnavus]; IX-70, VIII-239, isolated from human faeces [[Ruminococcus] torques]
Natural substrates and products: O-acetylated sialic acids [Escherichia coli, Enterococcus faecalis, Bifidobacterium bifidum, Bacteroides sp., Bifidobacterium longum subsp. infantis, Bifidobacterium longum, [Ruminococcus] torques, [Ruminococcus] gnavus, [Ruminococcus] torques VIII-239, [Ruminococcus] torques IX-70]
Substrates and products: N-acetyl-9-O-acetylneuraminate + H2O -> N-acetylneuraminate + acetate [Escherichia coli, Enterococcus faecalis, Bifidobacterium bifidum, Bacteroides sp., Bifidobacterium longum subsp. infantis, Bifidobacterium longum, [Ruminococcus] torques, [Ruminococcus] gnavus, [Ruminococcus] torques VIII-239, [Ruminococcus] torques IX-70]
Specific activity: 0.15 µmol/min/mg [Bifidobacterium longum subsp. infantis]; 0.16 µmol/min/mg [Bifidobacterium bifidum]; 0.17 µmol/min/mg (strain VI-268) [[Ruminococcus] gnavus]; 0.18 µmol/min/mg [Enterococcus faecalis, Bifidobacterium longum]; 0.19 µmol/min/mg (strain VIII-239) [[Ruminococcus] torques]; 0.31 µmol/min/mg (strain IX-70) [[Ruminococcus] torques]; 0.465 µmol/min/mg [Bacteroides sp.]

Barbagallo, R.N.; Spagna, G.; Abbate, C.; Azzaro, G.; Palmeri, R. Inexpensive isolation of beta-D-glucopyranosidase from alpha-L-arabinofuranosidase, alpha-L-rhamnopyranosidase, and O-acetylesterase (2002), Appl. Biochem. Biotechnol., 101, 1-13.
Organisms: Aspergillus niger
Substrates and products: 4-nitrophenyl acetate + H2O -> 4-nitrophenol + acetate
Specific activity: 0.05 µmol/min/mg (specific activity in the commercial enzyme product Novarom G); 0.12 µmol/min/mg (specific activity in the commercial enzyme product Ultrazym); 0.4 µmol/min/mg (specific activity in the commercial enzyme product Vinozym); 0.71 µmol/min/mg (specific activity in the commercial enzyme product AR2000)
Purification: separated from alpha-L-arabinofuranosidase and alpha-L-rhamnopyranosidase in commercial enzyme preparations
Names used: EST

Shen, Y.; Kohla, G.; Lrhorfi, A.L.; Sipos, B.; Kalthoff, H.; Gerwig, G.J.; Kamerling, J.P.; Schauer, R.; Tiralongo, J. O-acetylation and de-O-acetylation of sialic acids in human colorectal carcinoma (2004), Eur. J. Biochem., 271, 281-290.
Organisms: Homo sapiens
Substrates and products: 4-methylumbelliferyl acetate + H2O -> 4-methylumbelliferone + acetate; 5-N-acetyl-7(8),9-di-O-acetylneuraminic acid + H2O -> ?; 5-N-acetyl-9-O-acetylneuraminic acid + H2O -> 5-N-acetylneuraminic acid + acetate; specifically hydrolyses 9-O-acetylgroups on sialic acid
Localisation: cytosol; lysosome
Source tissue: colon; mucosa (normal and cancer mucosa)
Names used: OAE

Usui, S.; Kubota, M.; Iguchi, K.; Kiho, T.; Sugiyama, T.; Katagiri, Y.; Hirano, K. Sialic acid 9-O-acetylesterase catalyzes the hydrolyzing reaction from alacepril to deacetylalacepril (2003), Pharm. Res., 20, 1309-1316.
Organisms: Rattus norvegicus
Protein: male Sprague-Dawley
Substrates and products: acetyl-CoA + H2O -> CoA + acetate; alacepril + H2O -> deacetylalacepril + acetate; alpha-naphthyl acetate + H2O -> alpha-naphthol + acetate; spironolactone + H2O -> ?
Inhibitors (-): Alpha-naphthyl acetate (competitive inhibitor); Cu2+ (complete inhibition at 1 mM); diisopropyl fluorophosphates (complete inhibition at 1 mM); Hg2+ (complete inhibition at 1 mM); phenylmethylsulfonyl fluoride (complete inhibition at 10 mM)
KM: 0.652 mM for spironolactone (pH 7.5, 37°C); 1.28 mM for acetyl-CoA (pH 7.5, 37°C); 1.71 mM for Alpha-naphthyl acetate (pH 7.5, 37°C); 22 mM for alacepril (pH 7.5, 37°C)
Specific activity: 0.695 µmol/min/mg
Localisation: cytosol; microsome (only little activity)
Subunits: dimer (1 * 29000 + 1 * 36000, SDS-PAGE)
Molecular weight: 29000 Da (1 * 29000 + 1 * 36000, SDS-PAGE); 36000 Da (1 * 29000 + 1 * 36000, SDS-PAGE); 60000 Da (gel filtration)
Thermal stability: 25 °C (room temperature, complete inactivation in the presence of 10 mM 2-mercaptoethanol after 8 h)

Strasser, P.; Unger, U.; Strobl, B.; Vilas, U.; Vlasak, R. Recombinant viral sialate-O-acetylesterases (2004), Glycoconj. J., 20, 551-561.
Organisms: influenza C virus
Natural substrates and products: N-acetyl-O-acetylneuraminate + H2O -> N-acetylneuraminate + acetate (destroys receptors on the surface of the target cells)
Substrates and products: 9-O-acetyl sialic acid + H2O -> sialic acid + acetate; bovine submaxillary mucin + H2O -> ?; incubation of the enzyme with chicken erythrocytes abolishes the agglutinability the erythrocytes; p-nitrophenyl acetate + H2O -> p-nitrophenol + acetate
Inhibitors (-): diisopropyl fluorophosphate (DFP strong inhibition); no inhibition by PMSF
Localisation: membrane
Post-translational modification: glycoprotein
Variants: S57T (loss of esterase activity)
Subunits: two forms with molecular weights of 75000 and 88000 Da detected in SDS-PAGE, the 75000 Da form is assumed to by the unglycosylated precursor of the enzyme
Cloning: expressed as GFP-fused secretion protein in Sf9 cells
Names used: HE; hemagglutinin-esterase

De Groot, R.J. Structure, function and evolution of the hemagglutinin-esterase proteins of corona- and toroviruses (2006), Glycoconj. J., 23, 59-72.
Organisms: bovine coronavirus, Human coronavirus OC43, influenza C virus, Murine coronavirus strain DVIM, porcine hemagglutinating encephalomyelitis virus, Puffinosis coronavirus
Natural substrates and products: 5-N-acetyl-9-O-acetylneuraminic acid + H2O -> 5-N-acetylneuraminic acid + acetate [influenza C virus, bovine coronavirus, Murine coronavirus strain DVIM, Human coronavirus OC43, porcine hemagglutinating encephalomyelitis virus, Puffinosis coronavirus]
Subunits: heterodimer (disulfide-bonded) [bovine coronavirus, Murine coronavirus strain DVIM, Human coronavirus OC43]; trimer [influenza C virus]
Names used: sialate-O-acetylesterases [influenza C virus, bovine coronavirus, Murine coronavirus strain DVIM, Human coronavirus OC43, porcine hemagglutinating encephalomyelitis virus, Puffinosis coronavirus]